(+)-premalbrancheamide + FADH2 + chloride + O2 = (+)-malbrancheamide B + FAD + 2 H2O
Rhea reaction RHEA:62308

Left side:
- (+)-premalbrancheamide [(+)-premalbrancheamide(1+)]: CHEBI:145658; formula C21H26N3O, charge 1; SMILES CC1(C)c2[nH]c3ccccc3c2C[C@@]23C[NH+]4CCC[C@]4(C[C@@H]12)C(=O)N3
- FADH2 [FADH2(2−)]: CHEBI:58307; formula C27H33N9O15P2, charge -2; SMILES Cc1cc2c(cc1C)N(C[C@H](O)[C@H](O)[C@H](O)COP(=O)([O-])OP(=O)([O-])OC[C@H]1O[C@@H](n3cnc4c(N)ncnc43)[C@H](O)[C@@H]1O)c1[nH]c(=O)[nH]c(=O)c1N2
- chloride: CHEBI:17996; formula Cl, charge -1; SMILES [Cl-]
- O2 [dioxygen]: CHEBI:15379; formula O2, charge 0; SMILES O=O
Right side:
- (+)-malbrancheamide B [(+)-malbrancheamide B(1+)]: CHEBI:145677; formula C21H25ClN3O, charge 1; SMILES CC1(C)c2[nH]c3cc(Cl)ccc3c2C[C@@]23C[NH+]4CCC[C@]4(C[C@@H]12)C(=O)N3
- FAD [FAD(3−)]: CHEBI:57692; formula C27H30N9O15P2, charge -3; SMILES Cc1cc2nc3c(=O)[n-]c(=O)nc-3n(C[C@H](O)[C@H](O)[C@H](O)COP(=O)([O-])OP(=O)([O-])OC[C@H]3O[C@@H](n4cnc5c(N)ncnc54)[C@H](O)[C@@H]3O)c2cc1C
- 2 x H2O [water]: CHEBI:15377; formula H2O, charge 0; SMILES O
Reaction SMILES (left to right): [H][C@@]12C[C@]34CCC[NH+]3C[C@@]1(CC1=C(NC3=CC=CC=C31)C2(C)C)NC4=O.CC1=CC2=C(C=C1C)N(C[C@H](O)[C@H](O)[C@H](O)COP(=O)([O-])OP(=O)([O-])OC[C@H]1O[C@@H](N3C=NC4=C3N=CN=C4N)[C@H](O)[C@@H]1O)C1=C(N2)C(=O)NC(=O)N1.[Cl-].O=O>>[H][C@@]12C[C@]34CCC[NH+]3C[C@@]1(CC1=C(NC3=CC(Cl)=CC=C31)C2(C)C)NC4=O.CC1=CC2=C(C=C1C)N(C[C@H](O)[C@H](O)[C@H](O)COP(=O)([O-])OP(=O)([O-])OC[C@H]1O[C@@H](N3C=NC4=C3N=CN=C4N)[C@H](O)[C@@H]1O)C1=NC(=O)[N-]C(=O)C1=N2.[H]O[H].[H]O[H]
Status: approved, chemically balanced.
Comment: RHEA:62308 part of RHEA:62296

Enzymes curated in Swiss-Prot (1 proteins, 1 organisms):
- Malbranchea aurantiaca: malA, Flavin-dependent halogenase malA (L0E155; physiological direction left-to-right; experimental; PMID:28777910)

Literature: PMID:28777910, PMID:31548667
